Organism: Limosilactobacillus reuteri (strain DSM 20016) (Lactobacillus reuteri)

Member: Glycerol-3-phosphate dehydrogenase [NAD(P)+], gene gpsA (Lreu_0371), UniProt A5VIG6, EC 1.1.1.94
  dihydroxyacetone phosphate + NADH + H(+) => sn-glycerol 3-phosphate + NAD(+) [RHEA:11092]
  dihydroxyacetone phosphate + NADPH + H(+) => sn-glycerol 3-phosphate + NADP(+) [RHEA:11096]
  Location: Cytoplasm
  Function: Catalyzes the reduction of the glycolytic intermediate dihydroxyacetone phosphate (DHAP) to sn-glycerol 3-phosphate (G3P), the key precursor for phospholipid synthesis.
  Evidence for the pathway: by sequence model

Pathway: glycerophospholipid metabolism (membrane lipid metabolism) in Limosilactobacillus reuteri (strain DSM 20016) (Lactobacillus reuteri).
